GTP-binding protein 1
KEGG ortholog K24887
Symbol: GTPBP1

Diseases
* Neurodevelopmental disorder with characteristic facial and ectodermal features and tetraparesis (H02510)

Functional classification
* KEGG Orthology (KO) > Brite Hierarchies > Protein families: genetic information processing > Messenger RNA biogenesis
* KEGG Orthology (KO) > Brite Hierarchies > Protein families: genetic information processing > Transfer RNA biogenesis
* KEGG Orthology (KO) > Brite Hierarchies > Protein families: genetic information processing > Translation factors
* Messenger RNA biogenesis > Eukaryotic type > mRNA surveillance and transport factors > Surveillance factors > Other surveillance factors
* Transfer RNA biogenesis > Eukaryotic type > tRNA transport factors > tRNA export factors
* Translation factors > Eukaryotic type > Elongation factors > Elongation associated factors

Genes in model organisms
* Homo sapiens (human): GTPBP1
* Mus musculus (house mouse): Gtpbp1
* Drosophila melanogaster (fruit fly): Dgp-1
* Caenorhabditis elegans (nematode): cgp-1
* Rattus norvegicus (rat): Gtpbp1
* Danio rerio (zebrafish): gtpbp1, gtpbp1l

References
* Senju S and Nishimura Y. Identification of human and mouse GP-1, a putative member of a novel G-protein family. Biochem Biophys Res Commun 231:360-4 (1997) PMID:9070279
